Complex: GBAF (SWI/SNF) ATP-dependent chromatin remodeling complex, ACTL6B-BICRAL-SMARCA4 variant
Organism: Mus musculus
Complex Portal accession: CPX-4230
Also called: GBAF complex; non-canonical SWI/SNF complex; non-canonical BAF complex; mammalian SWI/SNF complex; GBAF ATP-dependent chromatin remodeling complex; SWI/SNF ATP-dependent chromatin remodelling complex; GBAF chromatin remodeling complex; SWI/SNF complex; SWItch/Sucrose Non-Fermentable complex; BAF complex; BRG1-associated factors complex; mSWI/SNF complex; GLTSCR1L-containing chromatin remodeling complex; ncBAF complex; non-canonical BRD9-containing BAF chromatin remodeling complex

An ATP-dependent chromatin remodeling complex that is predominately recruited to Ctcf (Q61164), Klf4 (Q60793) and Sp5-dependent targets sites, promoters and enhancers, depending on cell type. Targeted to chromatin, especially to H3K27ac, H3K4me1 and H3K4me3 markers, via by the bromo domain of its BRD9 subunit. Recruitment may be aided by Brd4 (Q9ESU6), especially in embryonic stem cells (ESC). Acts predominantly as a transcriptional activator that regulates tissue development, cell differentiation and cell proliferation and maintains naive pluripotency in ESC.

Properties: The SWI/SNF complexes have been reported as consisting of 8 to 14 subunits. It is likely that the two ATPases, Smarca4/Brg1 and Smarca2/Brm, do not co-occur in the same complex. It is unclear if the 3 Bcl7 protein occur in the same complex or form further variants. May contain 2 instances of subunit Smarcc1. Closely related to Bicra (Gltscr1) variant (CPX-4229). Distinguished from the canonical SWI/SNF complexes by the inclusion of Bcl7a/b/c, Bicra, Brd9 and Ss18 and lack of canonical core subunits Arid1a/b (A2BH40/E9Q4N7), Dpf2 (Q61103), Smarcb1 (Q9Z0H3), or Smarce1 (O54941).

Gene Ontology: GBAF complex (GO:0140288); chromatin remodeling (GO:0006338); ATPase activity (GO:0016887); chromatin (GO:0000785); ATP binding (GO:0005524); negative regulation of cell differentiation (GO:0045596); regulation of transcription from RNA polymerase II promoter (GO:0006357); positive regulation of stem cell population maintenance (GO:1902459); positive regulation of cell population proliferation (GO:0008284); ATPase-dependent chromatin remodeler activity (GO:0140658)

Components:
Bcl7c (B-cell CLL/lymphoma 7 protein family member C, UniProt O08664)
Actb (Actin, cytoplasmic 1, UniProt P60710)
Smarcc1 (SWI/SNF complex subunit SMARCC1, UniProt P97496)
Smarca4 (SWI/SNF-related matrix-associated actin-dependent regulator of chromatin subfamily A member 4, UniProt Q3TKT4)
Brd9 (Bromodomain-containing protein 9, UniProt Q3UQU0)
Smarcd1 (SWI/SNF-related matrix-associated actin-dependent regulator of chromatin subfamily D member 1, UniProt Q61466)
Ss18 (Protein SSXT, UniProt Q62280)
Bicral (BRD4-interacting chromatin-remodeling complex-associated protein-like, UniProt Q8CHH5)
Bcl7b (B-cell CLL/lymphoma 7 protein family member B, UniProt Q921K9)
Actl6b (Actin-like protein 6B, UniProt Q99MR0)
Bcl7a (B-cell CLL/lymphoma 7 protein family member A, UniProt Q9CXE2)

EC: 3.6.4
Evidence: biological system reconstruction evidence based on inference from background scientific knowledge used in manual assertion (ECO:0005547)
References: PMID 11790558, PMID 23644491, PMID 9843504, PMID 28408647, PMID 30397315, PMID 12620226, PMID 29374058, PMID 30510198, PMID PPR59167